diglyceride (Homo sapiens): relations recorded in Recon X
The pairs below are inferred automatically from reactions and complexes. Any citations are for those, not for the pair itself.

diglyceride is produced from 1,2-diacyl-sn-glycero-3-phosphocholine(1+) [PMID 14685263]; 1-phosphatidyl-1D-myo-inositol 4,5-bisphosphate [PMID 1644792, 2167438, 7486687, 7607669, 7612006, 7633416 and 28 more]; 1-phosphatidyl-1D-myo-inositol 4-phosphate(3-) [PMID 1644792, 2167438, 7607669, 7612006, 7633416, 7789993 and 16 more]; 1-phosphatidyl-1D-myo-inositol(1-) [PMID 1644792, 2167438, 7607669, 7612006, 7633416, 7789993 and 16 more]; N-acylsphingosine [PMID 14685263]; phosphatidate(2-) [PMID 10224668, 17590538]; phosphatidylethanolamine [PMID 8463218, 10574991, 10781593, 15208306, 15632136]; triglyceride [PMID 1301939, 1379598, 1783385, 1969408, 2066663, 2318975 and 13 more].
diglyceride is used to produce 1,2-diacyl-sn-glycero-3-phosphocholine(1+); coenzyme A(4-) [PMID 11481335]; cytidine 5'-monophosphate(2-); phosphatidate(2-); phosphatidylethanolamine; triglyceride [PMID 11481335].
diglyceride reacts with CDP-choline; CDP-ethanolamine(1-).